myo-Inositol 4-phosphate
KEGG compound C03546
Also called: D-myo-Inositol 4-phosphate; 1D-myo-Inositol 4-phosphate; 1D-myo-Inositol 4-monophosphate; Inositol 4-phosphate

Properties
* Formula: C6H13O9P
* Exact mass: 260.0297
* Mol weight: 260.14

Reactions
* myo-Inositol 4-phosphate + H2O <=> myo-Inositol + Orthophosphate (R01186, EC 3.1.3.25)
* 1D-myo-Inositol 1,4-bisphosphate + H2O <=> myo-Inositol 4-phosphate + Orthophosphate (R03393, EC 3.1.3.57)

Pathways
* Inositol phosphate metabolism (map00562)
* Metabolic pathways (map01100)
* Phosphatidylinositol signaling system (map04070)

Cross-references
* CAS: 46495-39-0
* PubChem: 6349
* ChEBI: 166491 18384
* PDB-CCD: I4D[PDBj]
* J-GLOBAL: J392.708C
